Ortholog: 6(G)-fructosyltransferase
KEGG ortholog K21352
Symbol: FT1
EC: 2.4.1.243

Functional classification:
* KEGG Orthology (KO) > Not Included in Pathway or Brite > Unclassified: metabolism > Enzymes with EC numbers
* Enzymes > 2. Transferases > 2.4  Glycosyltransferases > 2.4.1  Hexosyltransferases > 2.4.1.243  6G-fructosyltransferase

Cross-references:
* GO: 0033841
* CAZy: GH32

References:
* Ueno K et al. Molecular characterization and expression of a cDNA encoding fructan:fructan 6G-fructosyltransferase from asparagus (Asparagus officinalis). New Phytol 165:813-24 (2005) doi:10.1111/j.1469-8137.2004.01294.x
